A compound

## Properties
Formula: C15H28O7P2
Exact mass: 382.1310
Mol weight: 382.33

## Reactions
2 this compound <=> Diphosphate + Presqualene diphosphate (R00702, EC 2.5.1.103, 2.5.1.21)
Geranyl diphosphate + Isopentenyl diphosphate <=> Diphosphate + this compound (R02003, EC 2.5.1.10)
this compound + Isopentenyl diphosphate <=> Diphosphate + Geranylgeranyl diphosphate (R02061, EC 2.5.1.29)
ATP + this compound <=> ADP + Farnesyl triphosphate (R02303, EC 2.7.4.18)
this compound <=> Pentalenene + Diphosphate (R02305, EC 4.2.3.7)
this compound <=> Trichodiene + Diphosphate (R02306, EC 4.2.3.6)
this compound <=> Aristolochene + Diphosphate (R02307, EC 4.2.3.9)
this compound <=> Nerolidyl diphosphate (R02310, EC 5.5.1.-)
this compound <=> delta-Cadinene + Diphosphate (R02311, EC 4.2.3.13)
this compound + Isopentenyl diphosphate <=> trans,trans,cis-Geranylgeranyl diphosphate + Diphosphate (R05555, EC 2.5.1.-)
this compound + n Isopentenyl diphosphate <=> ditrans,polycis-Polyprenyl diphosphate + n Diphosphate (R05556, EC 2.5.1.87)
2 this compound + NADPH + H+ <=> Squalene + 2 Diphosphate + NADP+ (R06223, EC 2.5.1.21)
this compound + 8 Isopentenyl diphosphate <=> di-trans,poly-cis-Undecaprenyl diphosphate + 8 Diphosphate (R06447, EC 2.5.1.31)
this compound <=> Vetispiradiene + Diphosphate (R06523, EC 4.2.3.21)
Heme + H2O + this compound <=> Heme O + Diphosphate (R07411, EC 2.5.1.141)
this compound <=> Amorpha-4,11-diene + Diphosphate (R07630, EC 4.2.3.24)
this compound + H2O <=> (1E,4S,5E,7R)-Germacra-1(10),5-dien-11-ol + Diphosphate (R07647, EC 4.2.3.22)
this compound <=> (-)-Germacrene D + Diphosphate (R07648, EC 4.2.3.75)
this compound <=> (+)-Germacrene A + Diphosphate (R07649, EC 4.2.3.23)
2 this compound <=> 4,4'-Diapophytoene + 2 Diphosphate (R07652, EC 2.5.1.96)
this compound <=> (+)-epi-Isozizaene + Diphosphate (R07830, EC 4.2.3.37)
this compound + 2 H2O <=> (2E,6E)-Farnesol + 2 Orthophosphate (R08144, EC 3.1.3.-)
this compound <=> (E)-alpha-Bisabolene + Diphosphate (R08370, EC 4.2.3.38)
this compound <=> Humulene + Diphosphate (R08373, EC 4.2.3.104)
this compound + H2O <=> Nerolidol + Diphosphate (R08374, EC 4.2.3.48)
this compound <=> gamma-Humulene + Diphosphate (R08540, EC 4.2.3.56)
this compound <=> beta-Caryophyllene + Diphosphate (R08541, EC 4.2.3.57)
this compound <=> Longifolene + Diphosphate (R08542, EC 4.2.3.58)
this compound + 2 H2O <=> Geosmin + Diphosphate + Acetone (R08543, EC 4.1.99.16, 4.2.3.22)
this compound <=> Germacrene B + Diphosphate (R08545, EC 4.2.3.71)
this compound <=> beta-Selinene + Diphosphate (R08546, EC 4.2.3.66)
this compound <=> (+)-Valencene + Diphosphate (R08691, EC 4.2.3.73)
this compound <=> beta-Farnesene + Diphosphate (R08695, EC 4.2.3.47)
this compound <=> alpha-Farnesene + Diphosphate (R08696, EC 4.2.3.46)
this compound + H2O <=> (2E,6E)-Farnesol + Diphosphate (R08697, EC 3.1.7.6)
this compound <=> 2-cis,6-trans-Farnesyl diphosphate (R08746)
Bacteriochlorophyllide c + this compound <=> Bacteriochlorophyll c + Diphosphate (R09064, EC 2.5.1.-)
Bacteriochlorophyllide d + this compound <=> Bacteriochlorophyll d + Diphosphate (R09065, EC 2.5.1.-)
this compound + H2O <=> 8-epi-Cedrol + Diphosphate (R09140, EC 4.2.3.39)
this compound + 3 Isopentenyl diphosphate <=> all-trans-Hexaprenyl diphosphate + 3 Diphosphate (R09245, EC 2.5.1.83)
this compound + 4 Isopentenyl diphosphate <=> all-trans-Heptaprenyl diphosphate + 4 Diphosphate (R09247, EC 2.5.1.30)
this compound + 5 Isopentenyl diphosphate <=> all-trans-Octaprenyl diphosphate + 5 Diphosphate (R09248, EC 2.5.1.90)
this compound + 7 Isopentenyl diphosphate <=> all-trans-Decaprenyl diphosphate + 7 Diphosphate (R09249, EC 2.5.1.91)
this compound <=> Zingiberene + Diphosphate (R09525, EC 4.2.3.65)
this compound + H2O <=> beta-Eudesmol + Diphosphate (R09526, EC 4.2.3.68)
this compound <=> (+)-Germacrene D + Diphosphate (R09558, EC 4.2.3.77)
this compound <=> 5-Epiaristolochene + Diphosphate (R09574, EC 4.2.3.61)
this compound <=> (-)-alpha-Gurjunene + Diphosphate (R09606, EC 4.2.3.72)
this compound <=> (+)-alpha-Barbatene + Diphosphate (R09614, EC 4.2.3.69)
this compound <=> (+)-Cubenene + Diphosphate (R09615, EC 4.2.3.63)
this compound <=> (+)-delta-Selinene + Diphosphate (R09616, EC 4.2.3.76)
this compound + H2O <=> (+)-Epicubenol + Diphosphate (R09617, EC 4.2.3.64)
this compound + H2O <=> (3R,6E)-Nerolidol + Diphosphate (R09618, EC 4.2.3.49)
this compound <=> (E)-gamma-Bisabolene + Diphosphate (R09619, EC 4.2.3.59)
this compound <=> gamma-Bisabolene + Diphosphate (R09620, EC 4.2.3.40)
this compound <=> (S)-beta-Bisabolene + Diphosphate (R09623, EC 4.2.3.55)
this compound <=> Germacrene C + Diphosphate (R09624, EC 4.2.3.60)
this compound <=> cis-Muurola-3,5-diene + Diphosphate (R09626, EC 4.2.3.67)
this compound <=> cis-Muurola-4(14),5-diene + Diphosphate (R09627, EC 4.2.3.67)
this compound + H2O <=> (-)-Drimenol + Diphosphate (R09628, EC 4.2.3.194)
this compound + H2O <=> Patchoulol + Diphosphate (R09629, EC 4.2.3.70)
this compound + H2O <=> Presilphiperfolan-8beta-ol + Diphosphate (R09630, EC 4.2.3.74)
this compound + H2O <=> alpha-Eudesmol + Diphosphate (R09788, EC 4.2.3.85)
this compound + H2O <=> 10-epi-gamma-Eudesmol + Diphosphate (R09789, EC 4.2.3.84)
this compound + Protein-cysteine <=> S-Farnesyl protein + Diphosphate (R09844, EC 2.5.1.58)
trans,trans-Farnesyl phosphate + CTP <=> this compound + CDP (R09850, EC 2.7.4.32)
this compound <=> 7-epi-alpha-Selinene + Diphosphate (R09886, EC 4.2.3.86)
this compound <=> alpha-Guaiene + Diphosphate (R09887, EC 4.2.3.87)
this compound <=> Viridiflorene + Diphosphate (R09888, EC 4.2.3.88)
this compound <=> (+)-beta-Caryophyllene + Diphosphate (R09889, EC 4.2.3.89)
this compound <=> 5-epi-alpha-Selinene + Diphosphate (R09890, EC 4.2.3.90)
this compound + H2O <=> Cubebol + Diphosphate (R09891, EC 4.2.3.91)
this compound <=> (+)-gamma-Cadinene + Diphosphate (R09892, EC 4.2.3.92)
this compound <=> delta-Guaiene + Diphosphate (R09893, EC 4.2.3.93)
this compound <=> gamma-Curcumene + Diphosphate (R09894, EC 4.2.3.94)
this compound <=> (-)-alpha-Cuprenene + Diphosphate (R09895, EC 4.2.3.95)
this compound + H2O <=> Avermitilol + Diphosphate (R09896, EC 4.2.3.96)
this compound <=> (-)-delta-Cadinene + Diphosphate (R09897, EC 4.2.3.97)
this compound + H2O <=> (+)-T-Muurolol + Diphosphate (R09898, EC 4.2.3.98)
this compound <=> Bicyclogermacrene + Diphosphate (R09900, EC 4.2.3.100)
this compound <=> 7-epi-Sesquithujene + Diphosphate (R09901, EC 4.2.3.101)
this compound <=> Sesquithujene + Diphosphate (R09902, EC 4.2.3.102)
this compound <=> beta-Sesquiphellandrene + Diphosphate (R09976, EC 4.2.3.123)
this compound <=> alpha-Muurolene + Diphosphate (R10004, EC 4.2.3.125)
this compound <=> gamma-Muurolene + Diphosphate (R10005, EC 4.2.3.126)
this compound <=> beta-Copaene + Diphosphate (R10006, EC 4.2.3.127)
this compound <=> beta-Cubebene + Diphosphate (R10007, EC 4.2.3.128)
this compound <=> (+)-Sativene + Diphosphate (R10008, EC 4.2.3.129)
this compound <=> Delta6-Protoilludene + Diphosphate (R10271, EC 4.2.3.135)
this compound <=> (-)-alpha-Isocomene + Diphosphate (R10272, EC 4.2.3.136)
this compound <=> (E)-2-epi-beta-Caryophyllene + Diphosphate (R10273, EC 4.2.3.137)
this compound + H2O <=> (+)-epi-alpha-Bisabolol + Diphosphate (R10274, EC 4.2.3.138)
this compound <=> Valerena-4,7(11)-diene + Diphosphate (R10275, EC 4.2.3.139)
this compound + H2O <=> Kunzeaol + Diphosphate (R10493, EC 4.2.3.143)
this compound <=> alpha-Copaene + Diphosphate (R10584, EC 4.2.3.133)
this compound <=> (+)-beta-Chamigrene + Diphosphate (R10598, EC 4.2.3.78)
this compound <=> (+)-Thujopsene + Diphosphate (R10599, EC 4.2.3.79)
this compound <=> alpha-Longipinene + Diphosphate (R10726, EC 4.2.3.80)
this compound <=> (-)-exo-alpha-Bergamotene + Diphosphate (R10732, EC 4.2.3.81)
this compound <=> (+)-alpha-Santalene + Diphosphate (R10733, EC 4.2.3.82)
this compound <=> beta-Santalene + Diphosphate (R10734, EC 4.2.3.83)
this compound + H2O <=> (+)-Isoafricanol + Diphosphate (R11822, EC 4.2.3.157)
this compound <=> (2S,3R,6S,9S)-(-)-Protoillud-7-ene + Diphosphate (R11825, EC 4.2.3.160)
this compound <=> (3S)-(+)-Asterisca-2(9),6-diene + Diphosphate (R11826, EC 4.2.3.161)
this compound <=> (-)-alpha-Amorphene + Diphosphate (R11827, EC 4.2.3.162)
this compound + H2O <=> (+)-Corvol ether B + Diphosphate (R11828, EC 4.2.3.163)
this compound <=> (+)-Eremophilene + Diphosphate (R11829, EC 4.2.3.164)
this compound <=> (1R,4R,5S)-(-)-Guaia-6,10(14)-diene + Diphosphate (R11830, EC 4.2.3.165)
this compound + H2O <=> (+)-(1E,4E,6S,7R)-Germacra-1(10),4-dien-6-ol + Diphosphate (R11831, EC 4.2.3.166)
this compound + H2O <=> 7-epi-alpha-Eudesmol + Diphosphate (R11834, EC 4.2.3.169)
this compound + H2O <=> 4-epi-Cubebol + Diphosphate (R11835, EC 4.2.3.170)
this compound + H2O <=> (+)-Corvol ether A + Diphosphate (R11836, EC 4.2.3.171)
this compound + H2O <=> 10-epi-Juneol + Diphosphate (R11837, EC 4.2.3.172)
this compound + H2O <=> tau-Cadinol + Diphosphate (R11838, EC 4.2.3.173)
this compound + H2O <=> (2E,6E)-Hedycaryol + Diphosphate (R11839, EC 4.2.3.174)
this compound + H2O <=> 10-epi-Cubebol + Diphosphate (R11840, EC 4.2.3.175)
this compound <=> Guaia-4,6-diene + Diphosphate (R11844, EC 4.2.3.179)
this compound <=> Selina-4(15),7(11)-diene + Diphosphate (R11846, EC 4.2.3.181)
this compound + H2O <=> (+)-(2S,3R,9R)-Pristinol + Diphosphate (R11847, EC 4.2.3.182)
this compound + H2O <=> 5-Hydroxy-alpha-gurjunene + Diphosphate (R11849, EC 4.2.3.184)
this compound + H2O <=> (2Z,6E)-Hedycaryol + Diphosphate (R11852, EC 4.2.3.187)
2-Methylquinolin-4-ol + this compound <=> Aurachin D + Diphosphate (R12050, EC 2.5.1.-)
this compound + 2 H2O <=> 7-epi-ent-Eudesmane-5,11-diol + Diphosphate (R12259, EC 4.2.3.197)
this compound <=> alpha-Selinene + Diphosphate (R12260, EC 4.2.3.198)
this compound <=> (-)-5-Epieremophilene + Diphosphate (R12261, EC 4.2.3.199)
this compound + H2O <=> Valerianol + Diphosphate (R12456, EC 4.2.3.204)
S-Adenosyl-L-methionine + this compound <=> S-Adenosyl-L-homocysteine + Pre-sodorifen diphosphate (R12524, EC 2.1.1.363)
this compound <=> (+)-exo-beta-Bergamotene + Diphosphate (R13104, EC 4.2.3.211)
this compound + H2O <=> (+)-delta-Cadinol + Diphosphate (R13226, EC 4.2.3.212)

## Pathways
Steroid biosynthesis (map00100)
Peptidoglycan biosynthesis (map00550)
Terpenoid backbone biosynthesis (map00900)
Carotenoid biosynthesis (map00906)
Sesquiterpenoid and triterpenoid biosynthesis (map00909)
Insect hormone biosynthesis (map00981)
Biosynthesis of various antibiotics (map00998)
Biosynthesis of various plant secondary metabolites (map00999)
Biosynthesis of plant secondary metabolites (map01060)
Biosynthesis of terpenoids and steroids (map01062)
Biosynthesis of alkaloids derived from terpenoid and polyketide (map01066)
Biosynthesis of plant hormones (map01070)
Metabolic pathways (map01100)
Biosynthesis of secondary metabolites (map01110)

## Modules
Cholesterol biosynthesis, FPP => cholesterol (M00101)
Ergocalciferol biosynthesis, FPP => ergosterol/ergocalciferol (M00102)
C10-C20 isoprenoid biosynthesis, bacteria (M00364)
C10-C20 isoprenoid biosynthesis, archaea (M00365)
C10-C20 isoprenoid biosynthesis, plants (M00366)
C10-C20 isoprenoid biosynthesis, non-plant eukaryotes (M00367)
Pentalenolactone biosynthesis, farnesyl-PP => pentalenolactone (M00819)
Fumagillin biosynthesis, farnesyl-PP => fumagillin (M00969)
Staphyloxanthin biosynthesis, bacteria, farnesyl-PP => staphyloxanthin (M01038)
Juvenile hormone biosynthesis, insects, farnesyl-PP => juvenile hormone III (M01047)

## Networks
N-Glycan biosynthesis (nt06015)
Cholesterol biosynthesis (nt06034)

## Classification
Lipids > PR  Prenol lipids > PR01 Isoprenoids > PR0103 C15 isoprenoids (sesquiterpenes) > PR010301 Acyclic farnesane sesquiterpenoids
Phytochemical compounds > Terpenoids > Sesquiterpenoids (C15) > Farnesenes

The compound described above: trans,trans-Farnesyl diphosphate
KEGG compound C00448
Also called: Farnesyl diphosphate; Farnesyl pyrophosphate; 2-trans,6-trans-Farnesyl diphosphate; (2E,6E)-Farnesyl diphosphate

## Cross-references
CAS: 372-97-4
PubChem: 3736
ChEBI: 17407
LIPIDMAPS: LMPR0103010002
KNApSAcK: C00000907 C00007268
PDB-CCD: FPP[PDBj]
NIKKAJI: J348.314B
